MNXR200563: reaction in the MetaNetX namespace

Reaction: Aliphatic hydroxy acid (MNXM728354) [side 1] = Aliphatic hydroxy acid (MNXM728354) [side 2]
Mass and charge balanced. Transport between compartments.
Compounds:
- Aliphatic hydroxy acid (MNXM728354; chebi:2573), C2H3O3*, charge 0, SMILES [*]C(O)C(=O)O

The same reaction in each source database:
- MetaCyc RXN0-7242: an aldonate [inside] <=> an aldonate [outside]
